EC 1.1.1.37: (S)-malate dehydrogenase (NAD+, oxaloacetate-forming) (BRENDA) (part 6 of 11)
Reaction: (S)-malate + NAD+ = oxaloacetate + NADH + H+

Pracharoenwattana, I.; Cornah, J.E.; Smith, S.M. Arabidopsis peroxisomal malate dehydrogenase functions in beta-oxidation but not in the glyoxylate cycle (2007), Plant J., 50, 381-390.
Organisms: Arabidopsis thaliana
Protein: the Arabidopsis genome encodes eight putative NAD+-MDH enzymes
Natural substrates and products: (S)-malate + NAD+ <=> oxaloacetate + NADH + H+ (the peroxisomal malate dehydrogenase functions in beta-oxidation, serving to reoxidize NADH, but not in the glyoxylate cycle)
Substrates and products: (S)-malate + NAD+ <=> oxaloacetate + NADH + H+
Cofactors: NAD+ (dependent on); NADH (dependent on)
Inhibitors (-): 2,4-dichlorophenoxybutyric acid
Localisation: peroxisome
Variants: construction of enzyme-deficient mutants by pmdh1 and pmdh2 genes disruption by T-DNA insertion, mutant seedlings mobilize their triacylglycerol very slowly and growth are insensitive to 2,4-dichlorophenoxybutyric acid, phenotype, overview
Cloning: genes pmdh1 and pmdh2
Names used: NAD+-MDH enzymes; peroxisomal NAD+-malate dehydrogenase 1; peroxisomal NAD+-malate dehydrogenase 2; PMDH1; PMDH2

Yin, Y.; Kirsch, J.F. Identification of functional paralog shift mutations: conversion of Escherichia coli malate dehydrogenase to a lactate dehydrogenase (2007), Proc. Natl. Acad. Sci. USA, 104, 17353-17357.
Organisms: Escherichia coli, Escherichia coli MG1655
Protein: mdh (P61889) (gene mdh) [Escherichia coli, Escherichia coli MG1655]
Natural substrates and products: (S)-malate + NAD+ <=> oxaloacetate + NADH + H+ [Escherichia coli, Escherichia coli MG1655]
Substrates and products: (S)-malate + NAD+ <=> oxaloacetate + NADH + H+ (residues I12, R81, M85, G210, and V214 determine the enzyme's substrate specificity) [Escherichia coli, Escherichia coli MG1655]
KM: 0.04 mM for oxaloacetate (pH 7.5, 30°C,recombinant wild-type enzyme) [Escherichia coli]; 3 mM for oxaloacetate (pH 7.5, 30°C, recombinant mutant R81Q) [Escherichia coli]
kcat: 0.77 s-1 for oxaloacetate (pH 7.5, 30°C, recombinant mutant R81Q) [Escherichia coli]; 931 s-1 for oxaloacetate (pH 7.5, 30°C, recombinant wild-type enzyme) [Escherichia coli]
Variants: F144I (site-directed mutagenesis, inactive mutant) [Escherichia coli]; G210A (site-directed mutagenesis, the mutant shows 30% reduced activity compared to the wild-type enzyme) [Escherichia coli]; G210A/V214I (site-directed mutagenesis, the double mutant shows a 2.2fold increase in lacatate dehydrogenase activity compared to the wild-type enzyme) [Escherichia coli]; I12V/R81Q/M85E/G210A/V214I (construction of a pentamutant by site-directed mutagenesis, whose substrate specificity is switched from malate dehydrogenase to that of lactate dehydrogenase, EC 1.1.1.27, the mutant shows highly reduced activity compared to the wild-type enzyme, overview) [Escherichia coli]; N122D (site-directed mutagenesis, inactive mutant) [Escherichia coli]; R81Q (site-directed mutagenesis, the mutant shows highly reduced activity compared to the wild-type enzyme) [Escherichia coli]; V214I (site-directed mutagenesis, the mutant's activity is not affected) [Escherichia coli]
pH optimum: 7.5 (assay at) [Escherichia coli]
Temperature optimum: 30 °C (assay at) [Escherichia coli]
Cloning: gene mdh, expression of wild-type and mutant enzymes in strains DH10B and W945T1-2 [Escherichia coli]
Names used: malate dehydrogenase [Escherichia coli]; MDH [Escherichia coli]

Tylicki, A.; Ziolkowska, G.; Bolkun, A.; Siemieniuk, M.; Czerniecki, J.; Nowakiewicz, A. Comparative study of the activity and kinetic properties of malate dehydrogenase and pyruvate decarboxylase from Candida albicans, Malassezia pachydermatis, and Saccharomyces cerevisiae (2008), Can. J. Microbiol., 54, 734-741.
Organisms: Candida albicans, Malassezia pachydermatis, Saccharomyces cerevisiae
Substrates and products: (S)-malate + NAD+ -> oxaloacetate + NADH + H+ [Saccharomyces cerevisiae, Malassezia pachydermatis]; (S)-malate + NAD+ <=> oxaloacetate + NADH + H+ [Candida albicans]
Cofactors: NADH [Saccharomyces cerevisiae, Candida albicans, Malassezia pachydermatis]
Activators (+): highest MDH activity under aerobic conditions [Malassezia pachydermatis]
Inhibitors (-): strong decrease in MDH activity under aerobic conditions [Candida albicans, Saccharomyces cerevisiae]
KM: 0.036 mM for oxaloacetate (in 50 mM Tris-HCl buffer (pH 7.6), 1 mM MgCl2) [Malassezia pachydermatis]; 0.041 mM for oxaloacetate (in 50 mM Tris-HCl buffer (pH 7.6), 1 mM MgCl2) [Candida albicans]; 0.081 mM for oxaloacetate (in 50 mM Tris-HCl buffer (pH 7.6), 1 mM MgCl2) [Saccharomyces cerevisiae]
Names used: MDH [Saccharomyces cerevisiae, Candida albicans, Malassezia pachydermatis]

Zaitseva, J.; Meneely, K.M.; Lamb, A.L. Structure of Escherichia coli malate dehydrogenase at 1.45 A resolution (2009), Acta Crystallogr. Sect. F, 65, 866-869.
Organisms: Escherichia coli
Protein: mdh (P61889)
Substrates and products: (S)-malate + NAD+ -> oxaloacetate + NADH + H+
Cofactors: NAD+
Subunits: homodimer (2 * 32200, calculated from amino acid sequence)
Molecular weight: 32200 Da (2 * 32200, calculated from amino acid sequence); 64400 Da (calculated from amino acid sequence)
Crystal structure: hanging drop vapour diffusion method, using 100 mM N-(2-acetamido)-iminodiacetic acid pH 6.5, 0.2 M sodium acetate, 30% (w/v) PEG MME 5000, 5% (v/v) glycerol
Cloning: expressed in Escherichia coli BL21 (DE3) cells
Purification: Source 30Q column chromatography and Superdex 75 gel filtration
Names used: MDH

Dong, X.; Fu, M.; Sun, Y. Refolding of recombinant homodimeric malate dehydrogenase expressed in Escherichia coli as inclusion bodies (2008), Biochem. Eng. J., 38, 341-348.
Organisms: Sus scrofa
Substrates and products: (S)-malate + NAD+ -> oxaloacetate + NADH + H+
Cofactors: NAD+
Localisation: mitochondrion
Source tissue: heart
Subunits: homodimer (x-ray crystallography)
Cloning: expressed in Escherichia coli as inclusion bodies
Renaturation: glycerol, sucrose and adenosine triphosphate are effective folding aids, refolding buffer consists of 50 mM Tris-HCl (pH 7.6), 5 mM dithiothreitol, 0.32 mM urea and an additive at a predetermined concentration, such as glycerol (3.2 M), sucrose (1 M), arginine (1 M), glycine (1 M), acetamide (1 M), and ATP (2 mM), refolding at low temperature (4°C) enhances the refolding yield of the homodimeric enzyme. Artificial chaperone-assisted refolding buffer consists of 50 mM Tris-HCl (pH 7.6), 5 mM dithiothreitol, 0.32 M urea, 1.2 (or 0.6) mM cetyltrimethylammonium bromide, and 4.8 mM beta-cyclodextrin.
Names used: MDH

Eprintsev, A.T.; Klimova, M.A.; Shikhalieva, K.D.; Fedorin, D.N.; Dzhaber, M.T.; Kompantseva, E.I. Features of structural organization and expression regulation of malate dehydrogenase isoforms from Rhodobacter sphaeroides strain 2R (2009), Biochemistry, 74, 793-799.
Organisms: Cereibacter sphaeroides, Cereibacter sphaeroides 2R
Natural substrates and products: the dimeric 74-kDa isozyme is involved in tricarboxylic acid cycle, while the tetrameric 148-kDa isozyme takes part in the citramalate pathway [Cereibacter sphaeroides, Cereibacter sphaeroides 2R]
Substrates and products: (S)-malate + NAD+ -> oxaloacetate + NADH + H+ [Cereibacter sphaeroides, Cereibacter sphaeroides 2R]
Cofactors: NAD+ [Cereibacter sphaeroides]
Metals and ions: addition of Mg2+ to homogeneous enzyme stimulates protein aggregation and formation of enzyme tetramers [Cereibacter sphaeroides]
Specific activity: 0.246 µmol/min/mg (crude homogenate, in 50 mM Tris-HCl, pH 8.0, at 25°C) [Cereibacter sphaeroides]; 11 µmol/min/mg (tetrameric enzyme form, after 30.6fold purification, in 50 mM Tris-HCl, pH 8.0, at 25°C) [Cereibacter sphaeroides]; 14.7 µmol/min/mg (dimeric enzyme form, after 40.1fold purification, in 50 mM Tris-HCl, pH 8.0, at 25°C) [Cereibacter sphaeroides]
Subunits: increasing the pH from 7.0 to 8.5 causes association of dimers with formation of tetramers, while lowering of pH to 6.0 is accompanied by dissociation of enzyme dimers with formation of MDH monomers [Cereibacter sphaeroides]
Molecular weight: 37000 Da (subunit, SDS-PAGE) [Cereibacter sphaeroides]; 75000 Da (dimeric isoform, gel filtration) [Cereibacter sphaeroides]; 148000 Da (tetrameric isoform, gel filtration) [Cereibacter sphaeroides]
Purification: ammonium sulfate precipitation, DEAE Toyopearl column chromatography, Sephadex G25 gel filtration, and Sephadex G200 gel filtration [Cereibacter sphaeroides]
Names used: MDH [Cereibacter sphaeroides]

Lee, S.M.; Kim, J.H.; Cho, E.J.; Youn, H.D. A nucleocytoplasmic malate dehydrogenase regulates p53 transcriptional activity in response to metabolic stress (2009), Cell Death Differ., 16, 738-748.
Organisms: Homo sapiens
Natural substrates and products: MDH1 stabilizes and transactivates p53 protein by binding to p53-responsive elements in the promotor of downstream genes, MDH1 directly regulates p53-dependent apoptosis upon glucose deprivation
Substrates and products: (S)-malate + NAD+ <=> oxaloacetate + NADH + H+
Cofactors: NAD+
Localisation: nucleoplasm
Variants: H187Y (catalytically inactive)
Cloning: expressed in HEK-293 cells
Names used: malate dehydrogenase 1; Mdh1; NAD+-dependent malate dehydrogenase

de Aquino-Silva, M.; Schwantes, M.; Munin, F.; Schwantes, A.; dos Santos, S. Soluble malate dehydrogenase of Geophagus brasiliensis (Cichlidae, Perciformes): Isolated isoforms and kinetics properties (2008), Genet. Mol. Biol., 31, 337-342.
Organisms: Geophagus brasiliensis
Substrates and products: (S)-malate + NAD+ <=> oxaloacetate + NADH + H+
Cofactors: NAD+
KM: 0.0151 mM for oxaloacetate (isoform B2, at 20°C); 0.024 mM for oxaloacetate (isoform B1, at 20°C)
Localisation: soluble
Source tissue: skeletal muscle
pH optimum: 7.5 (optimum pH for AB1 unfractionated muscle phenotype and its B1 isoform); 8 (optimum pH for AB1B2 unfractionated muscle phenotype, A and B2 isoforms)
Thermal stability: 50 °C (the half-lives of MDH isoforms A and B2 at 50°C are about 60 min and 5 min, respectively)
Names used: malate: NAD oxidoreductase; MDH A (isoform); MDH B1 (isoform); MDH B2 (isoform)

Dong, Y.; Somero, G.N. Temperature adaptation of cytosolic malate dehydrogenases of limpets (genus Lottia): differences in stability and function due to minor changes in sequence correlate with biogeographic and vertical distributions (2009), J. Exp. Biol., 212, 169-177.
Organisms: Lottia austrodigitalis, Lottia digitalis, Lottia gigantea, Lottia pelta, Lottia scabra, Lottia scutum
Protein: B8R5H0 [Lottia austrodigitalis]; B8R5G8 [Lottia digitalis]; B8R5H1 [Lottia gigantea]; B8R5G9 [Lottia pelta]; B8R5H3 [Lottia scabra]; B8R5H2 [Lottia scutum]
Substrates and products: (S)-malate + NAD+ -> oxaloacetate + NADH + H+ [Lottia austrodigitalis, Lottia scabra, Lottia scutum, Lottia pelta, Lottia digitalis, Lottia gigantea]
Cofactors: NAD+ [Lottia austrodigitalis, Lottia scabra, Lottia scutum, Lottia pelta, Lottia digitalis, Lottia gigantea]
Localisation: cytosol [Lottia austrodigitalis, Lottia scabra, Lottia scutum, Lottia pelta, Lottia digitalis, Lottia gigantea]
Source tissue: skeletal muscle [Lottia austrodigitalis, Lottia scabra, Lottia scutum, Lottia pelta, Lottia digitalis, Lottia gigantea]
Names used: cMDH [Lottia austrodigitalis, Lottia scabra, Lottia scutum, Lottia pelta, Lottia digitalis, Lottia gigantea]; cytosolic malate dehydrogenase [Lottia austrodigitalis, Lottia scabra, Lottia scutum, Lottia pelta, Lottia digitalis, Lottia gigantea]; L-malate: NAD+ oxidoreductase [Lottia austrodigitalis, Lottia scabra, Lottia scutum, Lottia pelta, Lottia digitalis, Lottia gigantea]

Hanss, B.; Leal-Pinto, E.; Teixeira, A.; Tran, B.; Lee, C.H.; Henderson, S.C.; Klotman, P.E. Localization of the nucleic acid channel regulatory subunit, cytosolic malate dehydrogenase (2008), J. Membr. Biol., 226, 1-8.
Organisms: Sus scrofa
Substrates and products: (S)-malate + NAD+ -> oxaloacetate + NADH + H+
Cofactors: NAD+
Localisation: cytosol (a prominent band can be seen in the cytosolic fraction); cMDH immunoreactivity is not detected in nuclear or cytoskeletal fractions; plasma membrane (a faint band can be seen in the plasma membrane fraction)
Source tissue: kidney; LLC-PK1 cell
Names used: cMDH; cytosolic malate dehydrogenase; regulatory subunit of nucleic acid-conducting channel

Mysiakina, I.; Funtikova, N. Activity of NAD-dependent isocitrate dehydrogenase, isocitrate lyase, and malate dehydrogenase in Mucor circinelloides var. lusitanicus INMI under different modes of nitrogen supply (2008), Microbiology, 77, 453-459.
Organisms: Mucor lusitanicus, Mucor lusitanicus INMI
Substrates and products: (S)-malate + NAD+ -> oxaloacetate + NADH + H+ [Mucor lusitanicus, Mucor lusitanicus INMI]
Cofactors: NAD+ [Mucor lusitanicus]
Localisation: mitochondrion [Mucor lusitanicus]
Names used: MDH [Mucor lusitanicus]

Pradhan, A.; Mukherjee, P.; Tripathi, A.K.; Avery, M.A.; Walker, L.A.; Tekwani, B.L. Analysis of quaternary structure of a [LDH-like] malate dehydrogenase of Plasmodium falciparum with oligomeric mutants (2009), Mol. Cell. Biochem., 325, 141-148.
Organisms: Plasmodium falciparum
Natural substrates and products: (S)-malate + 3-acetylpyridine-adenine dinucleotide <=> oxaloacetate + reduced 3-acetylpyridine-adenine dinucleotide + H+ (can also use 3-acetylpyridine-adenine as cofactor); (S)-malate + NAD+ <=> oxaloacetate + NADH + H+ (highly specific for oxaloacetate and malate)
Cofactors: 3-acetylpyridine-adenine dinucleotide; NADH
KM: 0.04954 mM for oxaloacetate (wild type enzyme); 0.04955 mM for 3-acetylpyridine-adenine dinucleotide (wild type enzyme); 0.06186 mM for oxaloacetate (mutant enzyme R214G); 0.07238 mM for NADH (wild type enzyme); 0.08074 mM for oxaloacetate (mutant enzyme R183A); 0.0962 mM for 3-acetylpyridine-adenine dinucleotide (mutant enzyme R214G); 0.1114 mM for 3-acetylpyridine-adenine dinucleotide (mutant enzyme R183A); 0.1197 mM for NADH (mutant enzyme R214G); 0.1231 mM for NADH (mutant enzyme R183A)
kcat: 7280 s-1 for 3-acetylpyridine-adenine dinucleotide (mutant enzyme R183A); 7300 s-1 for 3-acetylpyridine-adenine dinucleotide (wild type enzyme); 7500 s-1 for oxaloacetate (mutant enzyme R214G); 7880 s-1 for NADH (wild type enzyme); 8320 s-1 for oxaloacetate (mutant enzyme R183A); 8440 s-1 for NADH (mutant enzyme R214G); 8570 s-1 for oxaloacetate (wild type enzyme); 8860 s-1 for NADH (mutant enzyme R183A); 10050 s-1 for 3-acetylpyridine-adenine dinucleotide (mutant enzyme R214G)
Variants: R183a (dimeric mutant with almost wild type activity); R214G (dimeric mutant with almost wild type activity)
Subunits: homotetramer (4 * 36100, calculated from amino acid sequence)
Molecular weight: 36100 Da (4 * 36100, calculated from amino acid sequence); 160000 Da (enzymatically active preparation of recombinant wild type MDH, calculated from amino acid sequence)
Cloning: expressed in Escherichia coli M15 (pREP4) cells
Names used: L-malate dehydrogenase; MDH; [LDH-like] MDH

Lopez-Calcagno, P.E.; Moreno, J.; Cedeno, L.; Labrador, L.; Concepcion, J.L.; Avilan, L. Cloning, expression and biochemical characterization of mitochondrial and cytosolic malate dehydrogenase from Phytophthora infestans (2009), Mycol. Res., 113, 771-781.
Organisms: Phytophthora infestans
Substrates and products: (S)-malate + NAD+ -> oxaloacetate + NADH + H+
Cofactors: NAD+
Inhibitors (-): oxaloacetate
Ki: 2.25 mM for oxaloacetate (recombinant wild type mitochondrial MDH, at 25°C); 2.8 mM for oxaloacetate (native wild type mitochondrial MDH, at 25°C); 12.3 mM for oxaloacetate (recombinant wild type cytosolic MDH, at 25°C)
KM: 0.022 mM for oxaloacetate (recombinant wild type mitochondrial MDH, at 25°C); 0.026 mM for NADH (recombinant wild type cytosolic MDH, at 25°C); 0.035 mM for oxaloacetate (native wild type mitochondrial MDH, at 25°C); 0.086 mM for NADH (recombinant wild type mitochondrial MDH, at 25°C); 0.176 mM for oxaloacetate (recombinant wild type cytosolic MDH, at 25°C); 0.21 mM for NAD+ (native wild type mitochondrial MDH, at 25°C); 0.21 mM for NADH (native wild type mitochondrial MDH, at 25°C); 0.21 mM for NAD+ (recombinant wild type cytosolic MDH, at 25°C); 0.37 mM for NAD+ (recombinant wild type mitochondrial MDH, at 25°C); 0.64 mM for (S)-malate (recombinant wild type mitochondrial MDH, at 25°C); 0.94 mM for (S)-malate (native wild type mitochondrial MDH, at 25°C); 1.72 mM for (S)-malate (recombinant wild type cytosolic MDH, at 25°C)
Localisation: cytosol; mitochondrion
Source tissue: mycelium
Subunits: homodimer (2 * 45000, gel filtration)
Molecular weight: 35400 Da (subunit of mitochondrial MDH, calculated from amino acid sequence); 36400 Da (subunit of cytosolic MDH, calculated from amino acid sequence); 41000 Da (subunit of mitochondrial MDH, SDS-PAGE); 42000 Da (subunit of cytosolic MDH, SDS-PAGE); 45000 Da (2 * 45000, gel filtration); 90000 Da (cytosolic MDH and mitochondrial MDH, gel filtration)
pI: 5.9 (mitochondrial MDH, calculated from amino acid sequence); 6.2 (cytosolic MDH, calculated from amino acid sequence)
Cloning: expressed in Escherichia coli BL21pLys cells
Purification: ammonium sulfate fractionation and Cibacron Blue column chromatography
Names used: MDH

Plancarte, A.; Nava, G.; Mendoza-Hernandez, G. Purification, properties, and kinetic studies of cytoplasmic malate dehydrogenase from Taenia solium cysticerci (2009), Parasitol. Res., 105, 175-183.
Organisms: Taenia solium
Substrates and products: (S)-malate + NAD+ -> oxaloacetate + NADH + H+
Cofactors: can also use 3-acetylpyridine-adenine and nicotinamide guanine as cofactors but with less specificity than NAD+; NAD+
Inhibitors (-): arsenate (uncompetitive inhibition)
Ki: 8.2 mM for arsenate (for the oxaloacetate reduction); 77 mM for arsenate (for the malate oxidation)
KM: 0.0024 mM for oxaloacetate; 0.048 mM for NADH; 0.05 mM for NAD+; 0.215 mM for (S)-malate
Specific activity: 0.054 µmol/min/mg (crude extract, in the reduction of oxaloacetate); 2.615 µmol/min/mg (48.3fold purified enzyme, in the reduction of oxaloacetate)
Localisation: cytosol
Source tissue: cysticercus
Subunits: homodimer (2 * 32000, native enzyme, gel filtration)
Molecular weight: 32000 Da (2 * 32000, native enzyme, gel filtration); 64000 Da (native enzyme, gel filtration)
pH optimum: 7.6 (for oxaloacetate reduction); 9.6 (for (S)-malate oxidation)
pI: 8.7 (isoelectric focusing)
pH stability: 6.8-8.5 (in the forward reaction)
Thermal stability: 10-45 °C (the parasite enzyme activity is not affected in a broad temperature range (from 10°C to 45°C), the enzyme is also stable at 20°C and 37°C over a 30 min period)
Purification: ammonium sulfate fractionation, CM-Sepharose column chromatography, and Blue Sepharose column chromatography
Names used: cMDH; L-malate: NAD oxidoreductase

Cousins, A.B.; Pracharoenwattana, I.; Zhou, W.; Smith, S.M.; Badger, M.R. Peroxisomal malate dehydrogenase is not essential for photorespiration in Arabidopsis but its absence causes an increase in the stoichiometry of photorespiratory CO2 release (2008), Plant Physiol., 148, 786-795.
Organisms: Arabidopsis thaliana
Natural substrates and products: PMDH activity is not essential for photosynthesis in air in Arabidopsis
Substrates and products: (S)-malate + NAD+ -> oxaloacetate + NADH + H+
Cofactors: NAD+
Localisation: peroxisome
Source tissue: leaf
Names used: PMDH

van der Merwe, M.J.; Osorio, S.; Moritz, T.; Nunes-Nesi, A.; Fernie, A.R. Decreased mitochondrial activities of malate dehydrogenase and fumarase in tomato lead to altered root growth and architecture via diverse mechanisms (2009), Plant Physiol., 149, 653-669.
Organisms: Solanum lycopersicum
Cofactors: NAD+ (dependent on)
Localisation: mitochondrion
Source tissue: root
Names used: mMDH

Cvetic, T.; Veljovic-Jovanovic, S.; Vucinic, Z. Characterization of NAD-dependent malate dehydrogenases from spinach leaves (2008), Protoplasma, 232, 247-253.
Organisms: Spinacia oleracea
Substrates and products: (S)-malate + NAD+ <=> oxaloacetate + NADH + H+ (the envelope- and plasma membrane-bound NAD-MDH exhibit the highest affinities for OAA, leaf plasma membrane-bound MDH exhibits a high capacity for both reaction directions (malate oxidation and oxaloacetate reduction), while the two chloroplast isoforms (stromal and envelope-bound) preferentially reduce oxaloacetate)
Cofactors: NAD+
KM: 0.0076 mM for oxaloacetate (chloroplast envelope enzyme fraction); 0.0081 mM for oxaloacetate (plasma membrane-bound enzyme fraction); 0.0121 mM for oxaloacetate (chloroplast stroma enzyme fraction); 0.0133 mM for oxaloacetate (intact chloroplast enzyme fraction); 0.0381 mM for NADH (intact chloroplast enzyme fraction); 0.0434 mM for NADH (chloroplast envelope enzyme fraction); 0.0459 mM for oxaloacetate (broken chloroplast enzyme fraction); 0.0502 mM for oxaloacetate (soluble enzyme fraction); 0.0729 mM for NADH (broken chloroplast enzyme fraction); 0.0739 mM for NADH (plasma membrane-bound enzyme fraction); 0.078 mM for NADH (soluble enzyme fraction); 0.1172 mM for NADH (chloroplast stroma enzyme fraction)
Localisation: chloroplast; chloroplast stroma; chloroplast thylakoid; microsome; plasma membrane; soluble
Source tissue: leaf
pH optimum: 8 (soluble and microsomal MDH enzyme activities exhibit closely related properties, with maximal activity at pH 8, chloroplast envelope-bound MDH has maximal activity at pH 8); 8.5 (MDH activity in isolated stroma shows an optimum at pH 8.5, leaf plasma membrane-bound activity shows an optimum at pH 8.5)
pI: 3.5 (the isoform with a pI of 3.5 appears exclusively in the purified plasma membrane isolate, isoelectric focusing); 4.6 (the remaining soluble isoforms being mainly acidic show a pI between 4 and 5, amongst the acidic isoforms, the most prominent has a pI of around 4.6, isoelectric focusing); 5.3 (the stromal fraction of the chloroplasts contain one isoform with a pI value around 5.3, isoelectric focusing); 9 (most abundant soluble isoform, isoelectric focusing)
Names used: NAD-MDH

Ge, Y.D.; Cao, Z.Y.; Wang, Z.D.; Chen, L.L.; Zhu, Y.M.; Zhu, G.P. Identification and biochemical characterization of a thermostable malate dehydrogenase from the mesophile Streptomyces coelicolor A3(2) (2010), Biosci. Biotechnol. Biochem., 74, 2194-2201.
Organisms: Streptomyces coelicolor, Streptomyces coelicolor A3(2)
Protein: mdh (Q9K3J3) (gene mdh) [Streptomyces coelicolor, Streptomyces coelicolor A3(2)]
Natural substrates and products: (S)-malate + NAD+ <=> oxaloacetate + NADH + H+ [Streptomyces coelicolor, Streptomyces coelicolor A3(2)]
Substrates and products: (S)-malate + NAD+ <=> oxaloacetate + NADH + H+ (the reverse reaction is highly preferred, with a 1050fold higher kcat/Km value) [Streptomyces coelicolor, Streptomyces coelicolor A3(2)]
Cofactors: NAD+ (dependent on and specific for) [Streptomyces coelicolor]; NADH (dependent on and specific for) [Streptomyces coelicolor]
Metals and ions: enzyme activity is not or poorly affected by 2 mM of Ca2+, Mn2+, Cu2+, Mg2+, Na+, Li+, K+, Rb+, and Ag+ [Streptomyces coelicolor]
Activators (+): MDH is not affected by DTT or EDTA [Streptomyces coelicolor]
Inhibitors (-): (S)-malate (substrate inhibition, 60% inhibition at 30 mM) [Streptomyces coelicolor]; Co2+ (36% inhibition at 2 mM) [Streptomyces coelicolor]; DMSO [Streptomyces coelicolor]; Fe2+ (complete inhibition at 2 mM) [Streptomyces coelicolor]; MDH is not affected by DTT or EDTA [Streptomyces coelicolor]; oxaloacetate (substrate inhibition, 50% inhibition at 6 mM) [Streptomyces coelicolor]; Triton X-100 [Streptomyces coelicolor]; Zn2+ (73% inhibition at 2 mM) [Streptomyces coelicolor]
Ki: 5.8 mM for oxaloacetate (pH 8.5, 30°C) [Streptomyces coelicolor]; 12.8 mM for (S)-malate (pH 8.5, 30°C) [Streptomyces coelicolor]
KM: 0.15 mM for NAD+ (pH 8.5, 30°C) [Streptomyces coelicolor]; 0.189 mM for oxaloacetate (pH 8.5, 30°C) [Streptomyces coelicolor]; 0.494 mM for (S)-malate (pH 8.5, 30°C) [Streptomyces coelicolor]; 0.83 mM for NADH (pH 8.5, 30°C) [Streptomyces coelicolor]
kcat: 3.66 s-1 for NAD+ (pH 8.5, 30°C) [Streptomyces coelicolor]; 4.71 s-1 for (S)-malate (pH 8.5, 30°C) [Streptomyces coelicolor]; 542 s-1 for NADH (pH 8.5, 30°C) [Streptomyces coelicolor]; 1870 s-1 for oxaloacetate (pH 8.5, 30°C) [Streptomyces coelicolor]
kcat/KM: 9.53 mM-1 s-1 for (S)-malate (pH 8.5, 30°C) [Streptomyces coelicolor]; 24.4 mM-1 s-1 for NAD+ (pH 8.5, 30°C) [Streptomyces coelicolor]; 6560 mM-1 s-1 for NADH (pH 8.5, 30°C) [Streptomyces coelicolor]; 10000 mM-1 s-1 for oxaloacetate (pH 8.5, 30°C) [Streptomyces coelicolor]
Function: physiological function (mitochondrial and cytosolic MDH isozymes are required for maintaining the balance of NAD+ and NADH in mitochondria and cytosol) [Streptomyces coelicolor]
Localisation: cytosol (cytosolic MDH) [Streptomyces coelicolor]; mitochondrion (mitochondrial MDH) [Streptomyces coelicolor]
Subunits: dimer (2 * 36675, MALDI-TOF mass spectrometry) [Streptomyces coelicolor]; structure analysis and comparison, MALDI-TOF mass spectrometry, overview [Streptomyces coelicolor]; tetramer (4 * 36675, MALDI-TOF mass spectrometry) [Streptomyces coelicolor]
Molecular weight: 36675 Da (2 * 36675, MALDI-TOF mass spectrometry) [Streptomyces coelicolor]; 36675 Da (4 * 36675, MALDI-TOF mass spectrometry) [Streptomyces coelicolor]; 73350 Da (dimeric enzyme, MALDI-TOF mass spectrometry) [Streptomyces coelicolor]
pH optimum: 6.8 (50°C, phosphate buffer, recombinant enzyme, reduction and oxidation) [Streptomyces coelicolor]; 8.5 (30°C, Tris-HCl buffer, recombinant enzyme, reduction and oxidation) [Streptomyces coelicolor]
pH range: 5.7-10 (profiles in different buffers, overview) [Streptomyces coelicolor]
Temperature optimum: 50 °C (reduction and oxidation) [Streptomyces coelicolor]
Temperature range: 40-60 °C (profile, overview) [Streptomyces coelicolor]
Thermal stability: 40 °C (20 min, purified recombinant enzyme, 82% activity remaining) [Streptomyces coelicolor]; 50 °C (purified recombinant enzyme, 70% activity remaining after 20 min, 71% after 30 min, 60% after 90 min, and 50% after 120 min) [Streptomyces coelicolor]; 55 °C (20 min, purified recombinant enzyme, 10% activity remaining) [Streptomyces coelicolor]; 60 °C (20 min, purified recombinant enzyme, complete inactivation) [Streptomyces coelicolor]
Cloning: gene mdh, sequence comparisons and phylogenetic analysis, overview, overexpression of His6-tagged MDH in Escherichia coli strain Rosetta(DE3), subcloning in Escherichia coli strain DH5alpha [Streptomyces coelicolor]
Purification: recombinant His6-tagged MDH from Escherichia coli strain Rosetta(DE3) by cobalt affinity chromatography [Streptomyces coelicolor]
Names used: (S)-malate dehydrogenase [Streptomyces coelicolor]; MDH belongs to the superfamily of 2-ketoacid NAD(P)+-dependent dehydrogenases [Streptomyces coelicolor]; NAD+-dependent MDH [Streptomyces coelicolor]; NAD-MDH [Streptomyces coelicolor]

Becker, A.; Kohfeld, S.; Lader, A.; Preu, L.; Pies, T.; Wieking, K.; Ferandin, Y.; Knockaert, M.; Meijer, L.; Kunick, C. Development of 5-benzylpaullones and paullone-9-carboxylic acid alkyl esters as selective inhibitors of mitochondrial malate dehydrogenase (mMDH) (2010), Eur. J. Med. Chem., 45, 335-342.
Organisms: Sus scrofa
Natural substrates and products: (S)-malate + NAD+ <=> oxaloacetate + NADH + H+
Cofactors: NAD+; NADH
Inhibitors (-): 11-chloro-7,12-dihydroindolo[3,2-d][1]benzazepin-6(5H)-one (65.3% inhibition at 0.010 mM); 2,3-dimethoxy-6-oxo-5,6,7,12-tetrahydroindolo[3,2-d][1]benzazepine-9-carbonitrile (89.2% inhibition at 0.010 mM); 2,3-dimethoxy-9-(trifluoromethyl)-7,12-dihydroindolo[3,2-d][1]benzazepin-6(5H)-one (97.7% inhibition at 0.010 mM); 3-methoxy-9-trifluormethyl-7,12-dihydroindolo[3,2-d][1]benzazepin-6(5H)-one (83.9% inhibition at 0.010 mM); 4-methoxy-7,12-dihydroindolo[3,2-d][1]benzazepin-6(5H)-one (87.6% inhibition at 0.010 mM); 5-(3,4-dichlorobenzyl)-7,12-dihydroindolo[3,2-d][1]benzazepin-6(5H)-one; 5-(4-methylbenzyl)-7,12-dihydroindolo[3,2-d][1]benzazepin-6(5H)-one; 5-benzyl-9-bromo-7,12-dihydroindolo[3,2-d][1]benzazepin-6(5H)-one (8.6% inhibition at 0.010 mM); 5-benzyl-9-chloro-7,12-dihydroindolo[3,2-d][1]benzazepin-6(5H)-one; 5-benzyl-9-methoxy-7,12-dihydroindolo[3,2-d][1]benzazepin-6(5H)-one; 5-benzyl-9-methyl-7,12-dihydroindolo[3,2-d][1]benzazepin-6(5H)-one; 5-benzyl-9-tert-butyl-7,12-dihydroindolo[3,2-d][1]benzazepin-6(5H)-one; 5-benzyl-9-trifluoromethyl-7,12-dihydroindolo[3,2-d][1]benzazepin-6(5H)-one; 6-oxo-5,6,7,12-tetrahydroindolo[3,2-d][1]benzazepine-9-carbonitrile (91.3% inhibition at 0.010 mM); 6-oxo-5,6,7,12-tetrahydroindolo[3,2-d][1]benzazepine-9-carboxylic acid (98.7% inhibition at 0.010 mM); 7,12-dihydroindolo[3,2-d][1]benzazepin-6(5H)-one (78.7% inhibition at 0.010 mM); 8,10-dichloro-7,12-dihydroindolo[3,2-d][1]benzazepin-6(5H)-one (28.7% inhibition at 0.010 mM); 9-(methylsulfinyl)-7,12-dihydroindolo[3,2-d][1]benzazepin-6(5H)-one (96.2% inhibition at 0.010 mM); 9-(methylthio)-7,12-dihydroindolo[3,2-d][1]benzazepin-6(5H)-one (76.6% inhibition at 0.010 mM); 9-(trifluoromethyl)-7,12-dihydroindolo[3,2-d][1]benzazepin-6(5H)-one (88.3% inhibition at 0.010 mM); 9-bromo-12-(prop-2-en-1-yl)-7,12-dihydroindolo[3,2-d][1]benzazepin-6(5H)-one (74.1% inhibition at 0.010 mM); 9-bromo-12-methyl-7,12-dihydroindolo[3,2-d][1]benzazepin-6(5H)-one (98.0% inhibition at 0.010 mM); 9-bromo-2,3-dimethoxy-7,12-dihydroindolo[3,2-d][1]benzazepin-6(5H)-one (56.3% inhibition at 0.010 mM); 9-bromo-2-methoxy-7,12-dihydroindolo[3,2-d][1]benzazepin-6(5H)-one (58.7% inhibition at 0.010 mM); 9-bromo-3-methoxy-7,12-dihydroindolo[3,2-d][1]benzazepin-6(5H)-one (15.0% inhibition at 0.010 mM); 9-bromo-4-hydroxy-7,12-dihydroindolo[3,2-d][1]benzazepin-6(5H)-one (25.9% inhibition at 0.010 mM); 9-bromo-4-methoxy-7,12-dihydroindolo[3,2-d][1]benzazepin-6(5H)-one (82.0% inhibition at 0.010 mM); 9-bromo-5-(3,4-dichlorobenzyl)-7,12-dihydroindolo[3,2-d][1]benzazepin-6(5H)-one; 9-bromo-5-(4-methoxybenzyl)-7,12-dihydroindolo[3,2-d][1]benzazepin-6(5H)-one; 9-bromo-5-(4-methylbenzyl)-7,12-dihydroindolo[3,2-d][1]benzazepin-6(5H)-one; 9-bromo-5-methyl-7,12-dihydroindolo[3,2-d][1]benzazepin-6(5H)-one (81.9% inhibition at 0.010 mM); 9-bromo-7,12-dihydroindolo[3,2-d][1]benzazepin-6(5H)-one (74.5% inhibition at 0.010 mM); 9-chloro-7,12-dihydroindolo[3,2-d][1]benzazepin-6(5H)-one (73.4% inhibition at 0.010 mM); 9-fluoro-7,12-dihydroindolo[3,2-d][1]benzazepin-6(5H)-one (46.2% inhibition at 0.010 mM); 9-methyl-7,12-dihydroindolo[3,2-d][1]benzazepin-6(5H)-one (87.8% inhibition at 0.010 mM); 9-nitro-7,12-dihydroindolo[3,2-d][1]benzazepin-6(5H)-one (54.2% inhibition at 0.010 mM); 9-tert-butyl-5-(3,4-dichlorobenzyl)-7,12-dihydroindolo[3,2-d][1]benzazepin-6(5H)-one; butyl 6-oxo-5,6,7,12-tetrahydroindolo[3,2-d][1]benzazepine-9-carboxylate; ethyl 6-oxo-5,6,7,12-tetrahydroindolo[3,2-d][1]benzazepine-9-carboxylate; hexyl 6-oxo-5,6,7,12-tetrahydroindolo[3,2-d][1]benzazepine-9-carboxylate; methyl 6-oxo-5,6,7,12-tetrahydroindolo[3,2-d][1]benzazepine-9-carboxylate (60.9% inhibition at 0.010 mM); development of 5-benzylpaullones and paullone-9-carboxylic acid alkyl esters as selective inhibitors of mMDH, overview; octyl 6-oxo-5,6,7,12-tetrahydroindolo[3,2-d][1]benzazepine-9-carboxylate; pentyl 6-oxo-5,6,7,12-tetrahydroindolo[3,2-d][1]benzazepine-9-carboxylate; propyl 6-oxo-5,6,7,12-tetrahydroindolo[3,2-d][1]benzazepine-9-carboxylate
IC50: 0.00077 mM for 9-tert-butyl-5-(3,4-dichlorobenzyl)-7,12-dihydroindolo[3,2-d][1]benzazepin-6(5H)-one (pH 8.5, 25°C); 0.0011 mM for 9-bromo-5-(3,4-dichlorobenzyl)-7,12-dihydroindolo[3,2-d][1]benzazepin-6(5H)-one (pH 8.5, 25°C); 0.0016 mM for 5-benzyl-9-tert-butyl-7,12-dihydroindolo[3,2-d][1]benzazepin-6(5H)-one (pH 8.5, 25°C); 0.0016 mM for 9-bromo-5-(4-methylbenzyl)-7,12-dihydroindolo[3,2-d][1]benzazepin-6(5H)-one (pH 8.5, 25°C); 0.0018 mM for 9-bromo-5-(4-methoxybenzyl)-7,12-dihydroindolo[3,2-d][1]benzazepin-6(5H)-one (pH 8.5, 25°C); 0.0024 mM for 5-benzyl-9-bromo-7,12-dihydroindolo[3,2-d][1]benzazepin-6(5H)-one (pH 8.5, 25°C); 0.0027 mM for 5-benzyl-9-chloro-7,12-dihydroindolo[3,2-d][1]benzazepin-6(5H)-one (pH 8.5, 25°C); 0.0027 mM for octyl 6-oxo-5,6,7,12-tetrahydroindolo[3,2-d][1]benzazepine-9-carboxylate (pH 8.5, 25°C); 0.0042 mM for 5-benzyl-9-trifluoromethyl-7,12-dihydroindolo[3,2-d][1]benzazepin-6(5H)-one (pH 8.5, 25°C); 0.0043 mM for hexyl 6-oxo-5,6,7,12-tetrahydroindolo[3,2-d][1]benzazepine-9-carboxylate (pH 8.5, 25°C); 0.0044 mM for pentyl 6-oxo-5,6,7,12-tetrahydroindolo[3,2-d][1]benzazepine-9-carboxylate (pH 8.5, 25°C); 0.0062 mM for 5-benzyl-9-methyl-7,12-dihydroindolo[3,2-d][1]benzazepin-6(5H)-one (pH 8.5, 25°C); 0.0062 mM for propyl 6-oxo-5,6,7,12-tetrahydroindolo[3,2-d][1]benzazepine-9-carboxylate (pH 8.5, 25°C); 0.0079 mM for 5-(3,4-dichlorobenzyl)-7,12-dihydroindolo[3,2-d][1]benzazepin-6(5H)-one (pH 8.5, 25°C); 0.0099 mM for butyl 6-oxo-5,6,7,12-tetrahydroindolo[3,2-d][1]benzazepine-9-carboxylate (pH 8.5, 25°C); 0.0105 mM for 5-(4-methylbenzyl)-7,12-dihydroindolo[3,2-d][1]benzazepin-6(5H)-one (pH 8.5, 25°C); 0.0119 mM for 5-benzyl-9-methoxy-7,12-dihydroindolo[3,2-d][1]benzazepin-6(5H)-one (pH 8.5, 25°C); 0.0135 mM for methyl 6-oxo-5,6,7,12-tetrahydroindolo[3,2-d][1]benzazepine-9-carboxylate (pH 8.5, 25°C); 0.02 mM for ethyl 6-oxo-5,6,7,12-tetrahydroindolo[3,2-d][1]benzazepine-9-carboxylate (pH 8.5, 25°C)
Function: mMDH inhibition is of minor relevance for the growth inhibition caused by paullones
Localisation: mitochondrion (isozyme mMDH)
Source tissue: commercial preparation; heart
pH optimum: 8.5 (assay at)
Temperature optimum: 25 °C (assay at)
Application: drug development (mitochondrial malate dehydrogenase is a biological target for antiproliferative activity)
Names used: mitochondrial malate dehydrogenase; mMDH